Curated chemical-gene interactions, Comparative Toxicogenomics Database
Organism: Homo sapiens

The compound results in increased expression of mRNA:
- G6PC1, PCK1, SLC2A2 (PMID 39507056)

The compound results in increased expression of protein:
- PCK1, SLC2A2 (PMID 39507056)

Interactions in context:
- afimoxifene inhibits the reaction [the compound results in increased expression of G6PC1 mRNA] (PMID 39507056)
- afimoxifene inhibits the reaction [the compound results in increased expression of PEPCK1 mRNA] (PMID 39507056)
- afimoxifene inhibits the reaction [the compound results in increased expression of SLC2A2 mRNA] (PMID 39507056)

Effects on cell and tissue processes:
- 2-aminoethoxydiphenylborane inhibits the reaction [[the compound affects cellular calcium ion homeostasis] which results in increased abundance of Calcium], in Hep G2 Cells, Intracellular Space (PMID 39507056)
- the compound affects cellular calcium ion homeostasis, in Hep G2 Cells, Intracellular Space (PMID 39507056)
- [the compound affects cellular calcium ion homeostasis] which results in increased abundance of Calcium, in Hep G2 Cells, Intracellular Space (PMID 39507056)
- [the compound results in increased gluconeogenesis] which results in increased chemical synthesis of Glucose, in Hep G2 Cells (PMID 33844015)
- [perfluorooctane sulfonic acid promotes the reaction [[the compound results in increased gluconeogenesis] which results in increased chemical synthesis of Glucose]] which affects glucose homeostasis, in Hep G2 Cells (PMID 33844015)

Compound: Glucagon (MeSH D005934)
